Enzyme: inosine diphosphate phosphatase
EC 3.6.1.64
Class: Hydrolases > Acting on acid anhydrides > In phosphorus-containing anhydrides
Systematic name: inosine diphosphate phosphatase
Also called: (deoxy)inosine diphosphatase; NUDT16

Reaction:
- (1) IDP + H2O = IMP + phosphate
- (2) dIDP + H2O = dIMP + phosphate

Reactions in KEGG:
- IDP + H2O <=> IMP + Orthophosphate (R00961)
- dIDP + H2O <=> 2'-Deoxyinosine 5'-phosphate + Orthophosphate (R10235)

Substrates:
- IDP; H2O; dIDP

Products:
- IMP; phosphate; dIMP

Pathways:
- Purine metabolism (map00230)
- Metabolic pathways (map01100)

Comment:
- The human enzyme also hydrolyses GDP and dGDP, and to a lesser extent ITP, dITP and XTP.

Orthologs:
- U8 snoRNA-decapping enzyme (NUDT16, K16855): human NUDT16

History:
- EC 3.6.1.64 created 2013

References:
- Iyama T et al. NUDT16 is a (deoxy)inosine diphosphatase, and its deficiency induces accumulation of single-strand breaks in nuclear DNA and growth arrest. Nucleic Acids Res 38:4834-43 (2010) PMID:20385596
